Choline (part 9 of 28)
Mus musculus, Comparative Toxicogenomics Database, MeSH D002794

- [Choline deficiency co-treated with Folic Acid deficiency co-treated with Methionine deficiency] results in increased expression of FABP4 mRNA (PMID 29127188)
- [Methionine deficiency co-treated with Choline deficiency co-treated with Folic Acid deficiency] results in increased expression of FABP4 mRNA (PMID 20938992)
- [Methionine co-treated with Choline co-treated with Folic Acid co-treated with Betaine co-treated with Vitamin B 12 co-treated with Zinc] results in decreased expression of FABP5 mRNA (PMID 33549593)
- [Choline deficiency co-treated with Folic Acid deficiency co-treated with Methionine deficiency] results in increased expression of FABP7 mRNA (PMID 29127188)
- [Dietary Fats co-treated with Choline deficiency] results in increased expression of FABP7 mRNA (PMID 29246445)
- [Methionine deficiency co-treated with Choline deficiency co-treated with Folic Acid deficiency] results in increased expression of FABP7 mRNA (PMID 20938992)
- PANX1 gene mutant form inhibits the reaction [[Dietary Fats co-treated with Choline deficiency] results in increased expression of FABP7 mRNA] (PMID 29246445)
- [Methionine deficiency co-treated with Choline deficiency co-treated with Folic Acid deficiency] results in decreased methylation of FADS1 gene (PMID 20938992)
- [Methionine deficiency co-treated with Choline deficiency co-treated with Folic Acid deficiency] results in increased methylation of FADS2 gene (PMID 20938992)
- [Methionine deficiency co-treated with Choline deficiency co-treated with Folic Acid deficiency] results in decreased methylation of and results in increased expression of FADS3 (PMID 20938992)
- [Methionine deficiency co-treated with Choline deficiency co-treated with Folic Acid deficiency] results in decreased methylation of FADS3 gene (PMID 20938992)
- [Methionine deficiency co-treated with Choline deficiency co-treated with Folic Acid deficiency] results in increased expression of FADS3 mRNA (PMID 20938992)
- [Methionine deficiency co-treated with Choline deficiency co-treated with Folic Acid deficiency] results in decreased methylation of FAF2 gene (PMID 20938992)
- [Methionine deficiency co-treated with Choline deficiency co-treated with Folic Acid deficiency] results in decreased expression of FAIM2 mRNA (PMID 20938992)
- [Methionine deficiency co-treated with Choline deficiency co-treated with Folic Acid deficiency] results in increased methylation of FAM110D gene (PMID 20938992)
- [Methionine deficiency co-treated with Choline deficiency co-treated with Folic Acid deficiency] results in decreased methylation of FAM131C gene (PMID 20938992)
- [Methionine deficiency co-treated with Choline deficiency co-treated with Folic Acid deficiency] results in increased expression of FANCA mRNA (PMID 20938992)
- [Methionine deficiency co-treated with Choline deficiency co-treated with Folic Acid deficiency] results in increased expression of FAR1 mRNA (PMID 20938992)
- [Methionine deficiency co-treated with Choline deficiency co-treated with Folic Acid deficiency] results in increased methylation of FAR1 gene (PMID 20938992)
- [Methionine deficiency co-treated with Choline deficiency co-treated with Folic Acid deficiency] results in decreased methylation of FARS2 gene (PMID 20938992)
- [3,4,5,3',4'-pentachlorobiphenyl co-treated with Methionine deficiency co-treated with Choline deficiency] results in decreased expression of FAS mRNA (PMID 28973532)
- Fenofibrate inhibits the reaction [[Methionine deficiency co-treated with Choline deficiency] results in increased expression of FAS mRNA] (PMID 19593819)
- [Methionine deficiency co-treated with Choline deficiency co-treated with RXRA gene mutant form] results in increased expression of FAS mRNA (PMID 18952117)
- [Methionine deficiency co-treated with Choline deficiency] results in increased expression of FAS mRNA (PMID 19593819)
- NR0B2 protein promotes the reaction [Fenofibrate inhibits the reaction [[Methionine deficiency co-treated with Choline deficiency] results in increased expression of FAS mRNA]] (PMID 19593819)
- pirinixic acid inhibits the reaction [[Methionine deficiency co-treated with Choline deficiency] results in increased expression of FAS mRNA] (PMID 19593819)
- [Dietary Fats co-treated with Choline deficiency] results in increased expression of FASL protein (PMID 29246445)
- PANX1 gene mutant form inhibits the reaction [[Dietary Fats co-treated with Choline deficiency] results in increased expression of FASL protein] (PMID 29246445)
- 5-(3-methoxy-5-(4-methoxystyryl)phenoxy)-2,2-dimethylpentanoic acid analog inhibits the reaction [[Methionine deficiency co-treated with Choline deficiency] results in increased expression of FASN mRNA] (PMID 30745416)
- 5-(3-methoxy-5-(4-methoxystyryl)phenoxy)-2,2-dimethylpentanoic acid analog inhibits the reaction [[Methionine deficiency co-treated with Choline deficiency] results in increased expression of FASN protein] (PMID 30745416)
- alisol A 24-acetate inhibits the reaction [[Methionine deficiency co-treated with Choline deficiency] results in increased expression of FASN protein] (PMID 27773935)
- Chenodeoxycholic Acid inhibits the reaction [[Methionine deficiency co-treated with Choline deficiency] results in increased expression of FASN protein] (PMID 27773935)
- [Choline deficiency co-treated with Methionine deficiency] results in decreased expression of FASN mRNA (PMID 25178843)
- [Dietary Fats co-treated with Choline deficiency] results in increased expression of FASN mRNA (PMID 29246445)
- [Methionine deficiency co-treated with Choline deficiency co-treated with 3,4,5,3',4'-pentachlorobiphenyl] results in decreased expression of FASN mRNA (PMID 28163111)
- [Methionine deficiency co-treated with Choline deficiency co-treated with Dietary Fats] results in increased expression of FASN mRNA (PMID 31678261)
- [Methionine deficiency co-treated with Choline deficiency co-treated with Folic Acid deficiency] results in increased methylation of FASN gene (PMID 20938992)
- [Methionine deficiency co-treated with Choline deficiency] results in decreased expression of FASN mRNA (PMID 23038002)
- [Methionine deficiency co-treated with Choline deficiency] results in increased expression of FASN mRNA (PMID 30745416)
- [Methionine deficiency co-treated with Choline deficiency] results in increased expression of FASN protein (PMID 27773935, 30745416)
- Methionine inhibits the reaction [[Choline deficiency co-treated with Methionine deficiency] results in decreased expression of FASN mRNA] (PMID 25178843)
- PANX1 gene mutant form inhibits the reaction [[Dietary Fats co-treated with Choline deficiency] results in increased expression of FASN mRNA] (PMID 29246445)
- pregna-4,17-diene-3,16-dione inhibits the reaction [alisol A 24-acetate inhibits the reaction [[Methionine deficiency co-treated with Choline deficiency] results in increased expression of FASN protein]] (PMID 27773935)
- [Methionine deficiency co-treated with Choline deficiency co-treated with Folic Acid deficiency] results in increased methylation of FAT1 gene (PMID 20938992)
- [Methionine deficiency co-treated with Choline deficiency co-treated with Folic Acid deficiency] results in decreased methylation of FBH1 gene (PMID 20938992)
- [Methionine deficiency co-treated with Choline deficiency co-treated with Folic Acid deficiency] results in increased methylation of FBLN2 gene (PMID 20938992)
- [Methionine deficiency co-treated with Choline deficiency co-treated with Folic Acid deficiency] results in increased expression of FBLN5 mRNA (PMID 20938992)
- [Methionine deficiency co-treated with Choline deficiency co-treated with Folic Acid deficiency] results in increased expression of FBN1 mRNA (PMID 20938992)
- [Methionine deficiency co-treated with Choline deficiency co-treated with Folic Acid deficiency] results in increased expression of FBN2 mRNA (PMID 20938992)
- [Methionine deficiency co-treated with Choline deficiency co-treated with Folic Acid deficiency] results in increased expression of FBP2 mRNA (PMID 20938992)
- [Methionine deficiency co-treated with Choline deficiency co-treated with Folic Acid deficiency] results in decreased methylation of FBXL21 gene (PMID 20938992)
- [Methionine deficiency co-treated with Choline deficiency co-treated with Folic Acid deficiency] results in decreased methylation of FBXL6 gene (PMID 20938992)
- [Methionine deficiency co-treated with Choline deficiency co-treated with Folic Acid deficiency] results in increased expression of FBXO32 mRNA (PMID 20938992)
- [Methionine deficiency co-treated with Choline deficiency co-treated with Folic Acid deficiency] results in decreased methylation of FBXO38 gene (PMID 20938992)
- [Methionine deficiency co-treated with Choline deficiency co-treated with Folic Acid deficiency] results in increased methylation of FBXO42 gene (PMID 20938992)
- [Methionine deficiency co-treated with Choline deficiency co-treated with Folic Acid deficiency] results in decreased methylation of FBXO43 gene (PMID 20938992)
- [Methionine deficiency co-treated with Choline deficiency co-treated with Folic Acid deficiency] results in decreased expression of FBXO9 mRNA (PMID 20938992)
- [Methionine deficiency co-treated with Choline deficiency co-treated with Folic Acid deficiency] results in decreased methylation of FBXO9 gene (PMID 20938992)
- [Methionine deficiency co-treated with Choline deficiency co-treated with Folic Acid deficiency] results in increased expression of FBXW15 mRNA (PMID 20938992)
- [Methionine deficiency co-treated with Choline deficiency co-treated with Folic Acid deficiency] results in increased expression of FBXW17 mRNA (PMID 20938992)
- [Dietary Fats co-treated with Choline deficiency] results in increased expression of FCER1G mRNA (PMID 29246445)
- [Methionine deficiency co-treated with Choline deficiency co-treated with Folic Acid deficiency] results in increased expression of FCER1G mRNA (PMID 20938992)
- PANX1 gene mutant form inhibits the reaction [[Dietary Fats co-treated with Choline deficiency] results in increased expression of FCER1G mRNA] (PMID 29246445)
- [Methionine deficiency co-treated with Choline deficiency co-treated with Folic Acid deficiency] results in increased expression of FCGR3 mRNA (PMID 20938992)
- [Methionine deficiency co-treated with Choline deficiency co-treated with Folic Acid deficiency] results in increased methylation of FCMR gene (PMID 20938992)
- [Methionine deficiency co-treated with Choline deficiency co-treated with Folic Acid deficiency] results in increased expression of FCRL2 mRNA (PMID 20938992)
- [Methionine deficiency co-treated with Choline deficiency co-treated with Folic Acid deficiency] results in decreased expression of FECH mRNA (PMID 20938992)
- [Methionine deficiency co-treated with Choline deficiency co-treated with Folic Acid deficiency] results in decreased methylation of FECH gene (PMID 20938992)
- [Methionine deficiency co-treated with Choline deficiency co-treated with Folic Acid deficiency] results in decreased methylation of FEM1C gene (PMID 20938992)
- [Methionine deficiency co-treated with Choline deficiency co-treated with Folic Acid deficiency] results in increased expression of FEZ1 mRNA (PMID 20938992)
- [Methionine deficiency co-treated with Choline deficiency co-treated with Folic Acid deficiency] results in decreased methylation of FEZF2 gene (PMID 20938992)
- [Methionine deficiency co-treated with Choline deficiency co-treated with Folic Acid deficiency] results in increased expression of FFAR4 mRNA (PMID 20938992)
- [Methionine deficiency co-treated with Choline deficiency co-treated with Folic Acid deficiency] results in decreased expression of FGA mRNA (PMID 20938992)
- [Methionine deficiency co-treated with Choline deficiency co-treated with Folic Acid deficiency] results in increased expression of FGD1 mRNA (PMID 20938992)
- [Methionine deficiency co-treated with Choline deficiency co-treated with Folic Acid deficiency] results in increased expression of FGD3 mRNA (PMID 20938992)
- [Methionine deficiency co-treated with Choline deficiency co-treated with Folic Acid deficiency] results in decreased methylation of and results in increased expression of FGF12 (PMID 20938992)
- [Methionine deficiency co-treated with Choline deficiency co-treated with Folic Acid deficiency] results in decreased methylation of FGF12 gene (PMID 20938992)
- [Methionine deficiency co-treated with Choline deficiency co-treated with Folic Acid deficiency] results in increased expression of FGF12 mRNA (PMID 20938992)
- [Choline deficiency co-treated with Folic Acid deficiency co-treated with Methionine deficiency] results in increased expression of FGF21 mRNA (PMID 29127188)
- [Choline deficiency co-treated with Methionine deficiency] results in increased expression of FGF21 mRNA (PMID 20350562, 25178843)
- [Choline deficiency co-treated with Methionine deficiency] results in increased expression of FGF21 protein (PMID 25178843)
- [Methionine deficiency co-treated with Choline deficiency co-treated with 3,4,5,3',4'-pentachlorobiphenyl] results in decreased expression of FGF21 mRNA (PMID 28163111)
- [Methionine deficiency co-treated with Choline deficiency co-treated with Folic Acid deficiency] results in increased expression of FGF21 mRNA (PMID 20938992)
- [Methionine deficiency co-treated with Choline deficiency] results in decreased expression of FGF21 mRNA (PMID 28163111)
- Methionine inhibits the reaction [[Choline deficiency co-treated with Methionine deficiency] results in increased expression of FGF21 mRNA] (PMID 25178843)
- Methionine inhibits the reaction [[Choline deficiency co-treated with Methionine deficiency] results in increased expression of FGF21 protein] (PMID 25178843)
- NFE2L2 affects the reaction [[Choline deficiency co-treated with Methionine deficiency] results in increased expression of FGF21 mRNA] (PMID 20350562)
- [Methionine deficiency co-treated with Choline deficiency co-treated with Folic Acid deficiency] results in increased methylation of FGF4 gene (PMID 20938992)
- [Methionine deficiency co-treated with Choline deficiency co-treated with Folic Acid deficiency] results in increased methylation of FGFR1 gene (PMID 20938992)
- [Methionine deficiency co-treated with Choline deficiency co-treated with Folic Acid deficiency] results in decreased expression of FGL1 mRNA (PMID 20938992)
- [Methionine deficiency co-treated with Choline deficiency co-treated with Folic Acid deficiency] results in increased methylation of FHDC1 gene (PMID 20938992)
- [Methionine deficiency co-treated with Choline deficiency co-treated with Folic Acid deficiency] results in decreased methylation of FHIP2A gene (PMID 20938992)
- [Methionine deficiency co-treated with Choline deficiency co-treated with Folic Acid deficiency] results in increased expression of FHL2 mRNA (PMID 20938992)
- [Methionine deficiency co-treated with Choline deficiency co-treated with Folic Acid deficiency] results in increased expression of FIGNL1 mRNA (PMID 20938992)
- [Methionine deficiency co-treated with Choline deficiency co-treated with Folic Acid deficiency] results in increased expression of FKBP1B mRNA (PMID 20938992)
- [Methionine deficiency co-treated with Choline deficiency co-treated with Folic Acid deficiency] results in decreased methylation of FKBP3 gene (PMID 20938992)
- [Methionine deficiency co-treated with Choline deficiency co-treated with Folic Acid deficiency] results in increased methylation of FKBP4 gene (PMID 20938992)
- [Methionine deficiency co-treated with Choline deficiency co-treated with Folic Acid deficiency] results in decreased methylation of and results in increased expression of FLI1 (PMID 20938992)
- [Methionine deficiency co-treated with Choline deficiency co-treated with Folic Acid deficiency] results in decreased methylation of FLI1 gene (PMID 20938992)
- [Methionine deficiency co-treated with Choline deficiency co-treated with Folic Acid deficiency] results in increased expression of FLI1 mRNA (PMID 20938992)
- [Methionine deficiency co-treated with Choline deficiency co-treated with Folic Acid deficiency] results in increased methylation of FLNB gene (PMID 20938992)
- [Methionine deficiency co-treated with Choline deficiency co-treated with Folic Acid deficiency] results in increased expression of FLNC mRNA (PMID 20938992)
- [Methionine deficiency co-treated with Choline deficiency co-treated with Folic Acid deficiency] results in decreased methylation of FLRT2 gene (PMID 20938992)
- [Methionine deficiency co-treated with Choline deficiency co-treated with Folic Acid deficiency] results in increased methylation of FLT1 gene (PMID 20938992)
- [Methionine deficiency co-treated with Choline deficiency co-treated with Folic Acid deficiency] results in increased expression of FLT3L mRNA (PMID 20938992)
- [Methionine deficiency co-treated with Choline deficiency co-treated with Folic Acid deficiency] results in increased methylation of FMN2 gene (PMID 20938992)
- [Methionine deficiency co-treated with Choline deficiency co-treated with Folic Acid deficiency] results in increased expression of FMO2 mRNA (PMID 20938992)
- [3,4,5,3',4'-pentachlorobiphenyl co-treated with Methionine deficiency co-treated with Choline deficiency] results in increased expression of FMO3 mRNA (PMID 28973532)
- 3,4,5,3',4'-pentachlorobiphenyl promotes the reaction [[Methionine deficiency co-treated with Choline deficiency] results in increased expression of FMO3 mRNA] (PMID 28163111)
- [Methionine deficiency co-treated with Choline deficiency co-treated with aroclor 1260] results in increased expression of FMO3 mRNA (PMID 28163111)
- [Methionine deficiency co-treated with Choline deficiency] results in increased expression of FMO3 mRNA (PMID 28163111)
- [Methionine deficiency co-treated with Choline deficiency co-treated with Folic Acid deficiency] results in decreased methylation of FNBP1 gene (PMID 20938992)
- [Methionine deficiency co-treated with Choline deficiency co-treated with Folic Acid deficiency] results in decreased methylation of and results in increased expression of FNDC3B (PMID 20938992)
- [Methionine deficiency co-treated with Choline deficiency co-treated with Folic Acid deficiency] results in decreased methylation of FNDC3B gene (PMID 20938992)
- [Methionine deficiency co-treated with Choline deficiency co-treated with Folic Acid deficiency] results in decreased methylation of and results in increased expression of FOS (PMID 20938992)
- [Methionine deficiency co-treated with Choline deficiency co-treated with Folic Acid deficiency] results in decreased methylation of FOS gene (PMID 20938992)
- [Methionine deficiency co-treated with Choline deficiency co-treated with Folic Acid deficiency] results in increased expression of FOS mRNA (PMID 20938992)
- [Methionine deficiency co-treated with Choline deficiency co-treated with Folic Acid deficiency] results in increased methylation of FOSB gene (PMID 20938992)
- [Methionine deficiency co-treated with Choline deficiency co-treated with Folic Acid deficiency] results in decreased methylation of and results in increased expression of FOSL1 (PMID 20938992)
- [Methionine deficiency co-treated with Choline deficiency co-treated with Folic Acid deficiency] results in decreased methylation of FOSL1 gene (PMID 20938992)
- [Methionine deficiency co-treated with Choline deficiency co-treated with Folic Acid deficiency] results in increased expression of FOSL1 mRNA (PMID 20938992)
- [Methionine deficiency co-treated with Choline deficiency co-treated with Folic Acid deficiency] results in decreased methylation of FOXA1 gene (PMID 20938992)
- [Methionine deficiency co-treated with Choline deficiency] results in decreased expression of FOXA1 mRNA (PMID 25712622)
- Quercetin inhibits the reaction [[Methionine deficiency co-treated with Choline deficiency] results in decreased expression of FOXA1 mRNA] (PMID 25712622)
- [Methionine deficiency co-treated with Choline deficiency co-treated with Folic Acid deficiency] results in increased methylation of FOXA2 gene (PMID 20938992)
- [Methionine deficiency co-treated with Choline deficiency co-treated with Folic Acid deficiency] results in decreased methylation of FOXB1 gene (PMID 20938992)
- [Methionine deficiency co-treated with Choline deficiency co-treated with Folic Acid deficiency] results in increased methylation of FOXC2 gene (PMID 20938992)
- [Methionine deficiency co-treated with Choline deficiency co-treated with Folic Acid deficiency] results in decreased methylation of FOXD1 gene (PMID 20938992)
- [Methionine deficiency co-treated with Choline deficiency co-treated with Folic Acid deficiency] results in decreased methylation of FOXD2 gene (PMID 20938992)
- [Methionine deficiency co-treated with Choline deficiency co-treated with Folic Acid deficiency] results in increased methylation of FOXD4 gene (PMID 20938992)
- [Methionine deficiency co-treated with Choline deficiency co-treated with Folic Acid deficiency] results in increased methylation of FOXE3 gene (PMID 20938992)
- [Methionine deficiency co-treated with Choline deficiency co-treated with Folic Acid deficiency] results in increased expression of FOXJ1 mRNA (PMID 20938992)
- [Methionine deficiency co-treated with Choline deficiency co-treated with Folic Acid deficiency] results in increased methylation of FOXL1 gene (PMID 20938992)
- [Methionine deficiency co-treated with Choline deficiency co-treated with Folic Acid deficiency] results in increased expression of FOXM1 mRNA (PMID 20938992)
- [Methionine deficiency co-treated with Choline deficiency co-treated with Folic Acid deficiency] results in decreased methylation of FOXO4 gene (PMID 20938992)
- [Methionine deficiency co-treated with Choline deficiency co-treated with Folic Acid deficiency] results in decreased methylation of FOXO6 gene (PMID 20938992)
- [Methionine deficiency co-treated with Choline deficiency co-treated with Folic Acid deficiency] results in decreased methylation of FOXP2 gene (PMID 20938992)
- [Methionine deficiency co-treated with Choline deficiency co-treated with Folic Acid deficiency] results in decreased methylation of FOXP4 gene (PMID 20938992)
- [Methionine deficiency co-treated with Choline deficiency co-treated with Folic Acid deficiency] results in increased methylation of FOXQ1 gene (PMID 20938992)
- [Methionine deficiency co-treated with Choline deficiency co-treated with Folic Acid deficiency] results in decreased methylation of FOXS1 gene (PMID 20938992)
- [Methionine deficiency co-treated with Choline deficiency co-treated with Folic Acid deficiency] results in increased methylation of FPGS gene (PMID 20938992)
- [Methionine deficiency co-treated with Choline deficiency co-treated with Folic Acid deficiency] results in decreased methylation of FPGT gene (PMID 20938992)
- [Methionine deficiency co-treated with Choline deficiency co-treated with Folic Acid deficiency] results in decreased methylation of and results in increased expression of FREQ (PMID 20938992)
- [Methionine deficiency co-treated with Choline deficiency co-treated with Folic Acid deficiency] results in decreased methylation of FREQ gene (PMID 20938992)
- [Methionine deficiency co-treated with Choline deficiency co-treated with Folic Acid deficiency] results in increased expression of FREQ mRNA (PMID 20938992)
- [Methionine deficiency co-treated with Choline deficiency co-treated with Folic Acid deficiency] results in increased methylation of FRMD4A gene (PMID 20938992)
- [Dietary Fats co-treated with Choline deficiency] results in increased expression of FRRS1 mRNA (PMID 29246445)
- PANX1 gene mutant form inhibits the reaction [[Dietary Fats co-treated with Choline deficiency] results in increased expression of FRRS1 mRNA] (PMID 29246445)
- [Methionine deficiency co-treated with Choline deficiency co-treated with Folic Acid deficiency] results in increased methylation of FRS2 gene (PMID 20938992)
- [Methionine deficiency co-treated with Choline deficiency co-treated with Folic Acid deficiency] results in increased expression of FRZB mRNA (PMID 20938992)
- [Methionine deficiency co-treated with Choline deficiency co-treated with Folic Acid deficiency] results in increased expression of FSTL1 mRNA (PMID 20938992)
- [Methionine deficiency co-treated with Choline deficiency co-treated with Folic Acid deficiency] results in decreased expression of FUBP1 mRNA (PMID 20938992)
- [Methionine deficiency co-treated with Choline deficiency co-treated with Folic Acid deficiency] results in decreased methylation of FUBP3 gene (PMID 20938992)
- [Methionine deficiency co-treated with Choline deficiency co-treated with Folic Acid deficiency] results in increased expression of FUCA2 mRNA (PMID 20938992)
- [Methionine deficiency co-treated with Choline deficiency co-treated with Folic Acid deficiency] results in increased expression of FUS mRNA (PMID 20938992)
- [Methionine deficiency co-treated with Choline deficiency co-treated with Folic Acid deficiency] results in increased expression of FUT4 mRNA (PMID 20938992)
- [Methionine deficiency co-treated with Choline deficiency co-treated with Folic Acid deficiency] results in increased expression of FUT7 mRNA (PMID 20938992)
- [Methionine deficiency co-treated with Choline deficiency co-treated with Folic Acid deficiency] results in decreased methylation of FUT8 gene (PMID 20938992)
- [Methionine deficiency co-treated with Choline deficiency co-treated with Folic Acid deficiency] results in decreased methylation of FUZ gene (PMID 20938992)
- [Methionine deficiency co-treated with Choline deficiency co-treated with Folic Acid deficiency] results in increased expression of FXYD3 mRNA (PMID 20938992)
- [Methionine deficiency co-treated with Choline deficiency co-treated with Folic Acid deficiency] results in increased expression of FXYD5 mRNA (PMID 20938992)
- [Methionine deficiency co-treated with Choline deficiency co-treated with Folic Acid deficiency] results in decreased methylation of and results in increased expression of FZD1 (PMID 20938992)
- [Methionine deficiency co-treated with Choline deficiency co-treated with Folic Acid deficiency] results in decreased methylation of FZD1 gene (PMID 20938992)
- [Methionine deficiency co-treated with Choline deficiency co-treated with Folic Acid deficiency] results in increased methylation of FZD7 gene (PMID 20938992)
- [Methionine deficiency co-treated with Choline deficiency co-treated with Folic Acid deficiency] results in decreased methylation of FZD8 gene (PMID 20938992)
- [Methionine deficiency co-treated with Choline deficiency co-treated with Folic Acid deficiency] results in decreased methylation of FZD9 gene (PMID 20938992)
- [Methionine deficiency co-treated with Choline deficiency co-treated with Folic Acid deficiency] results in increased expression of FZD9 mRNA (PMID 20938992)
- [Methionine deficiency co-treated with Choline deficiency co-treated with 3,4,5,3',4'-pentachlorobiphenyl] results in decreased expression of G6PC1 mRNA (PMID 28163111)
- [Methionine deficiency co-treated with Choline deficiency co-treated with aroclor 1260] results in decreased expression of G6PC1 mRNA (PMID 28163111)
- [Methionine deficiency co-treated with Choline deficiency co-treated with Folic Acid deficiency] results in decreased expression of G6PC1 mRNA (PMID 20938992)
- [Methionine deficiency co-treated with Choline deficiency co-treated with Folic Acid deficiency] results in increased expression of GAB3 mRNA (PMID 20938992)
- [Methionine deficiency co-treated with Choline deficiency co-treated with Folic Acid deficiency] results in decreased expression of GABBR2 mRNA (PMID 20938992)
- [Methionine deficiency co-treated with Choline deficiency co-treated with Folic Acid deficiency] results in decreased methylation of and results in increased expression of GABBR2 (PMID 20938992)
- [Methionine deficiency co-treated with Choline deficiency co-treated with Folic Acid deficiency] results in decreased methylation of GABBR2 gene (PMID 20938992)
- [Methionine deficiency co-treated with Choline deficiency co-treated with Folic Acid deficiency] results in decreased expression of GABPB1 mRNA (PMID 20938992)
- [Methionine deficiency co-treated with Choline deficiency co-treated with Folic Acid deficiency] results in decreased methylation of GABPB2 gene (PMID 20938992)
- [Methionine deficiency co-treated with Choline deficiency co-treated with Folic Acid deficiency] results in increased expression of GABRB3 mRNA (PMID 20938992)
- [Methionine deficiency co-treated with Choline deficiency co-treated with Folic Acid deficiency] results in increased methylation of GABRG3 gene (PMID 20938992)
- [Methionine deficiency co-treated with Choline deficiency co-treated with Folic Acid deficiency] results in increased expression of GABRP mRNA (PMID 20938992)
- [Methionine deficiency co-treated with Choline deficiency co-treated with Folic Acid deficiency] results in increased expression of GADD45A mRNA (PMID 20938992)
